Activation and de-activation pathways of hepatic fibrosis
Hepatic inflammation and progressive liver fibrosis in chronic liver disease. Albert J Czaja. World J Gastroenterol. 2014 Mar 14;20(10):2515-2532. PMC3949261, Figure 1

Activation and de-activation pathways of hepatic fibrosis. Hepatic inflammation triggered by virus infection or immune-mediated mechanisms can initiate fibrogenesis by inducing apoptosis of hepatocytes. The released apoptotic bodies can activate quiescent hepatic stellate cells and transform them into myofibroblasts under the mediation of transforming growth factor beta 1 (TGFβ1), platelet-derived growth factor (PDGF), and endothelial growth factor (EGF). The activation process is fueled by the release of lipid droplets (autophagy). The apoptotic bodies from the damaged hepatocytes can also stimulate Kupffer cells to generate reactive oxygen species (ROS) and nitric oxide (NO) by inducible nitric oxide synthase (iNOS). The ROS in turn can enhance hepatocyte apoptosis and continue the activation of hepatic stellate cells. Kupffer cells can also release ROS, cytokines and chemokines that contribute to the transformation of quiescent hepatic stellate cells to myofibroblasts. The myofibroblasts can also generate ROS and increase oxidative stress on hepatocytes by the nicotinamide adenine dinucleotide phosphate (NADPH) oxidase pathway and promote hepatic inflammation by enhancing the expression of pro-inflammatory cytokines, adhesion molecules, activated T lymphocytes, and natural killer T (NKT) cells. The myofibroblasts generate the extracellular matrix which can be cross-linked by lysyl oxidases and rendered resistant to degradation by metalloproteinases (MMP). The reversibility of the extracellular matrix depends in part on the cross-linkage of collagen fibrils and the counterbalance of activities between MMP and MMP inhibitors. Myofibroblast activity can be attenuated by the down-regulation of anti-apoptotic genes which then favor myofibroblast apoptosis and the expression of the peroxisome proliferator-activated receptor-gamma (PPARγ) gene which may contribute to hepatic stellate cell inactivation. Inactivated stellate cells are different from quiescent hepatic stellate cells in that they are “primed” to have a low threshold for reactivation by TGFβ1.

Text mining of the figure suggests these Homo sapiens genes: CXCL2, CXCL14, CXCL3, CXCL9, MMP2, CXCL13, CXCL8, CXCL10, MMP3, CXCL12, CXCL5, NCF4, NOX5, MMP7, MMP25, CXCL1, MMP19, MMP27, MMP21, MMP24, RAC1, NCF1, DUOX2, NOX4, NCF2, MMP1, MMP8, PF4, NOX3, DUOX1, EGF, CXCL6, CXCL11, TGFB1, MMP17, MMP20, PDGFC, PPBP, PDGFB, MMP23B, MMP12, PDGFD, MMP16, NOX1, MMP28, CYBA, PDGFA, MMP14, MMP15, MMP10, CYBB, MMP11, MMP9, MMP13
